MNXR118710: very-long-chain (3R)-3-hydroxyacyl-CoA dehydratase

Reaction: (2E,11Z)-eicosadienoyl-CoA (MNXM145820) + H2O (WATER) = (3R)-hydroxy-(11Z)-eicosenoyl-CoA (MNXM145825)
Mass and charge balanced.
Compounds:
- (2E,11Z)-eicosadienoyl-CoA (MNXM145820; chebi:76388), C41H66N7O17P3S, charge -4, SMILES CCCCCCCC/C=C\CCCCCCC/C=C/C(=O)SCCNC(=O)CCNC(=O)[C@H](O)C(C)(C)COP(=O)([O-])OP(=O)([O-])OC[C@H]1O[C@@H](N2C=NC3=C2N=CN=C3N)[C@H](O)[C@@H]1OP(=O)([O-])[O-]
- H2O (WATER; mnx:WATER), H2O, charge 0, SMILES [H]O[H]
- (3R)-hydroxy-(11Z)-eicosenoyl-CoA (MNXM145825; chebi:76387), C41H68N7O18P3S, charge -4, SMILES CCCCCCCC/C=C\CCCCCCC[C@@H](O)CC(=O)SCCNC(=O)CCNC(=O)[C@H](O)C(C)(C)COP(=O)([O-])OP(=O)([O-])OC[C@H]1O[C@@H](N2C=NC3=C2N=CN=C3N)[C@H](O)[C@@H]1OP(=O)([O-])[O-]
EC numbers: 4.2.1.134 (very-long-chain (3R)-3-hydroxyacyl-CoA dehydratase)

The same reaction in each source database:
- MetaCyc RXN-14485: 3R-hydroxy-(11Z)-eicos-11-enoyl-CoA => (2E,11Z)-icosa-2,11-dienoyl-CoA + H2O
- Rhea 39247: (3R)-hydroxy-(11Z)-eicosenoyl-CoA = (2E,11Z)-eicosadienoyl-CoA + H2O
- ModelSEED rxn43625: 3R-hydroxy-(11Z)-eicos-11-enoyl-CoA = H2O + (2E,11Z)-icosa-2,11-dienoyl-CoA
